Paper: PMC8855572
Pathway figure: Native ion mobility-mass spectrometry-enabled fast structural interrogation of labile protein surface modifications at the intact protein level
